trehalose degradation locus of Streptococcus mutans (PUL0048)

Experimentally studied polysaccharide utilization locus (dbCAN-PUL).
Substrate: trehalose
Direction: degradation
Organism: Streptococcus mutans
Genome: NC_004350.2, 1910627-1915135
Loci: SMU_2037-SMU_2040
Evidence: RNA-Seq
PMID: 29632089
CAZyme families: GH13_29
Paper: Characterization of the Trehalose Utilization Operon in Streptococcus mutans Reveals that the TreR Transcriptional Regulator Is Involved in Stress Response Pathways and Toxin Production. 29632089, J Bacteriol. 2018 May 24;200(12):e00057-18. doi: 10.1128/JB.00057-18. Print 2018 Jun 15.

Streptococcus mutans, the organism most frequently associated with the development of dental caries, is able to utilize a diverse array of carbohydrates for energy metabolism. One such molecule is trehalose, a disaccharide common in human foods, which has been recently implicated in enhancing the virulence of epidemic strains of the pathogen Clostridium difficile In this study, mutants with deletions of all three genes in the putative S. mutans trehalose utilization operon were characterized, and the genes were shown to be required for wild-type levels of growth when trehalose was the only carbohydrate source provided. Interestingly, the TreR transcriptional regulator appeared to be critical for responding to oxidative stress and for mounting a protective stress tolerance response following growth at moderately acidic pH. mRNA sequencing (RNA-seq) of a treR deletion mutant suggested that in S. mutans, TreR acts as a trehalose-sensing activator of transcription of the tre operon, rather than as a repressor, as described in other species. In addition, deletion of treR caused the downregulation of a number of genes involved in genetic competence and bacteriocin production, supporting the results of a recent study linking trehalose and the S. mutans competence pathways. Finally, deletion of treR compromised the ability of S. mutans to inhibit the growth of the competing species Streptococcus gordonii and Lactococcus lactis Taking the results together, this study solidifies the role of the S. mutans tre operon in trehalose utilization and suggests novel functions for the TreR regulator, including roles in the stress response and competitive fitness.IMPORTANCES. mutans is the primary etiologic agent of dental caries, which globally is the most common chronic disease. S. mutans must be able to outcompete commensal organisms in its dental plaque niche in order to establish persistence and pathogenesis. To that end, S. mutans metabolizes a diverse array of carbohydrates to generate acid and impede its acid-sensitive neighbors. Additionally, S. mutans utilizes quorum signaling through genetic competence-associated pathways to induce production of toxins to kill its rivals. This study definitively shows that the S. mutans trehalose utilization operon is required for growth in trehalose. Furthermore, this study suggests that the S. mutans TreR transcriptional regulator has a novel role in virulence through regulation of genes involved in genetic competence and toxin production.

Genes in order:

SMU_RS09320 (treC), 1-1629 (-): CAZyme, GH13_29
SMU_RS09325 (treP), 1655-3622 (-): transporter, TC 4.A.1.2.13
SMU_RS09330 (treR), 3796-4509 (+): transcription factor, GntR,DBD-SUPERFAMILY + 0043758